Glutathione Disulfide
Diopatra neapolitana, Comparative Toxicogenomics Database, MeSH D019803

Effects on cell and tissue processes:
- [sodium arsenate affects glutathione metabolic process] which results in increased abundance of Glutathione Disulfide, in Tissues (PMID 27349727)
